Organism: Escherichia coli O157:H7

Member: Glycogen synthase, gene glgA (Z4791), UniProt P0A6V0, EC 2.4.1.21
  [(1->4)-alpha-D-glucosyl](n) + ADP-alpha-D-glucose = [(1->4)-alpha-D-glucosyl](n+1) + ADP + H(+) [RHEA:18189]
Member: 1,4-alpha-glucan branching enzyme GlgB, gene glgB (Z4796), UniProt Q8X6X6, EC 2.4.1.18
  Transfers a segment of a (1->4)-alpha-D-glucan chain to a primary hydroxy group in a similar glucan chain.
  Function: Catalyzes the formation of the alpha-1,6-glucosidic linkages in glycogen by scission of a 1,4-alpha-linked oligosaccharide from growing alpha-1,4-glucan chains and the subsequent attachment of the oligosaccharide to the alpha-1,6 position.
  Evidence for the pathway: by sequence model
Member: Glucose-1-phosphate adenylyltransferase, gene glgC (Z4792), UniProt P0A6V3, EC 2.7.7.27
  alpha-D-glucose 1-phosphate + ATP + H(+) = ADP-alpha-D-glucose + diphosphate [RHEA:12120]
  Regulation: Allosterically activated by fructose-1,6-bisphosphate (F16BP) and inhibited by AMP.
  Evidence for the pathway: by sequence model

Pathway: glycogen biosynthesis (glycan biosynthesis) in Escherichia coli O157:H7.
